Integrated Transcriptomics and Nontargeted Metabolomics Analysis Reveal Key Metabolic Pathways in Ganoderma lucidum in Response to Ethylene
Integrated Transcriptomics and Nontargeted Metabolomics Analysis Reveal Key Metabolic Pathways in Ganoderma lucidum in Response to Ethylene. Li Meng, et al. J Fungi (Basel). 2022 May;8(5):456. PMC9146657, F5

The expression pattern of genes and metabolites involved in key metabolism pathway. HMGS, hydroxymethylglutaryl-CoA synthase; HMGR, 3-hydroxy-3-methylglutaryl-coenzyme A reductase; MVK, mevalonate kinase; FDPS, farnesyl diphosphate synthase; SQS, squalene synthase; OSC, lanosterol synthase; ACAT, acetyl-CoA acetyltransferase; AGXT, alanine-glyoxylate transaminase; ADSS, adenylosuccinate synthase; ADSL, adenylosuccinate lyase; ACO, aconitate hydratase; ICD, isocitrate dehydrogenase; OGDH, 2-oxoglutarate dehydrogenase E1 component; LSC2, succinyl-CoA synthetase beta subunit; SDHA, uccinate dehydrogenase (ubiquinone) flavoprotein subunit; FH, fumarate hydratase; MDH2, malate dehydrogenase; GLT1, glutamate synthase; ADC, arginine decarboxylase; ODC, ornithine decarboxylase; SPDS, spermidine synthase; SPMS, Spermine synthase; dcSAM, decarboxylated S-adenosylmethionine; ACC, 1-Aminocyclopropane-1-carboxylate; ACCS, ACC synthase; ACCO, ACC oxidase. The red color indicates up-regulation, green indicates down-regulation, and black indicates not detected.

Text mining of the figure suggests these Homo sapiens genes: FDPS, SDHA, OGDH, ACCS
